Candidate Homo sapiens genes, from OCR of the figure and alias matching: IRAK4, IRAK2, STAT5B, TLR4, IL1A, MYD88, JAK2, IL18, SOCS1, IFNG, IL12A

Caption: Interaction among MyD88, Toll-like receptor 4, IL-1 receptor signalling pathway in the innate immune response to tick-borne pathogens that could positively control the IFN-γ secretion; meanwhile, there is lack of IL-18 and IL-12 due to MAS.
Paper: Innate Immune Response to Tick-Borne Pathogens: Cellular and Molecular Mechanisms Induced in the Hosts. Alessandra Torina, et al. Int J Mol Sci. 2020 Aug;21(15):5437. PMC7432002, F3
Pathway figure: Interaction among MyD88, Toll-like receptor 4, IL-1 receptor signalling pathway in the innate immune response to tick-borne pathogens that could positively control the IFNG secretion; meanwhile, there is lack of IL-18 and IL-12 due to MAS
